Regulator: IMP
Type: small molecule
Organism: Homo sapiens
Identifier: CHEBI:17202

Targets:
- IMP (small molecule) up-regulates Nucleotide_synthesis (phenotype) (indirect). PMID 19480389
- IMP (small molecule) up-regulates the quantity of 5'-xanthylic acid (small molecule) as its precursor. PMID 19480389
- IMP (small molecule) up-regulates the quantity of GDP (small molecule) as its precursor. PMID 10496970